Caption: β2-ARs implication in the cellular evasion of apoptosis. β2-AR blockers may disrupt anti-apoptotic signaling pathways by upregulating pro-apoptotic Bcl-2 molecules while simultaneously downregulating cyclin D1 and CDK4, key regulators of G1 phase progression. This dual mechanisms leads to G1 cell cycle arrest and promotes the intrinsic apoptotic pathway, ultimately resulting in programmed cell death of malignant cells and tumor suppression
Paper: Pharmacological interventions targeting β-adrenoceptors in colorectal cancer: an evolving paradigm. Aya Ghosn, et al. Inflammopharmacology. 2025 Sep 15;33(10). PMC12552305, F4
Pathway figure: B2-ARs implication in the cellular evasion of apoptosis
